MNXR171877: reaction in the MetaNetX namespace

Reaction: aurasperone A (MNXM119515) + NADP(+) (MNXM5) + 2 H2O (WATER) = H(+) (MNXM1) + 2 rubrofusarin B (MNXM681227) + O2 (MNXM735438) + NADPH (MNXM738702)
Mass and charge balanced.

The same reaction in each source database:
- Rhea 62796: 2 rubrofusarin B + NADPH + O2 + H(+) = aurasperone A + NADP(+) + 2 H2O
